MNXR130969: 3(or 17)beta-hydroxysteroid dehydrogenase

Reaction: NADH (MNXM10) + H(+) (MNXM1) + 5alpha-pregnane-3,20-dione (MNXM726449) = 20alpha-hydroxy-5alpha-pregnane-3-one (MNXM164167) + NAD(+) (MNXM8)
Mass and charge balanced.
EC numbers: 1.1.1.51 (3(or 17)beta-hydroxysteroid dehydrogenase)

The same reaction in each source database:
- SABIO-RK 11976: NAD+ + 20alpha-Hydroxy-5alpha-pregnan-3-one = NADH + H+ + 5alpha-Pregnane-3,20-dione
